AURKB-BIRC5-XPO1 complex
Homo sapiens, CORUM

Crm1 could be recovered in a complex with endogenous Survivin-Aurora-B from mitotic cells, whereas complex formation was abolished on pretreatment with LMB (leptomycin B).

Synonyms: CRM1-Survivin-AuroraB mitotic complex
Functions: mitotic cell cycle; chromosome, centromeric region
Cell line: HeLa cells
Purification: anti bait coimmunoprecipitation
Reference: PMID 17099693

Subunits (3):
- AURKB (aurora kinase B): Aurora kinase B
- BIRC5 (baculoviral IAP repeat containing 5): Baculoviral IAP repeat-containing protein 5
- XPO1 (exportin 1): Exportin-1
